Possible Homo sapiens genes, matched automatically to the figure's text: EGF, EGFR, RASGRF2

Caption: Schematic illustration of p35/Cdk5 involvement in RasGRF2 signaling. In this figure, we summarize our findings that p35/Cdk5 mediates RasGRF2 signaling to the membrane-bound GTPase Rac. Rac is involved in actin dynamics as well as the modulation of ERK1/2 activity. Under normal circumstances, RasGRF2 mediates the transition of inactive GDP-bound Rac to an active, GTP-bound form. This active form of Rac then participates in actin polymerization and dynamics as well as activating ERK1/2 through as yet undetermined intermediary steps. p35/Cdk5 phosphorylates RasGRF2 on serine737, downregulating the transition of inactive to active Rac (solid, lighter-shade arrows). Subsequently, the levels of activated ERK1/2 are also decreased. The role of p35/Cdk5 is particularly specific for this pathway: it does not affect Ras activity or Rac-mediated actin dynamics. The solid black arrow shows p35/Cdk5 involvement in the ERK1/2 pathway, which has been described previously. (). Thus, p35/Cdk5 is involved at the upstream level of Rac signaling and also at the MEK1 level of the ERK1/2. This cross-talk and ultimate alteration of ERK1/2 activity may be important in maintaining distinct regulation of the ERK1/2 signaling cascade and the distribution of MAP1b under normal physiological conditions. Our results show p35/Cdk5 phosphorylation of RasGRF2, mediating ERK1/2 activity through Rac, leading to MAP1b distribution in neurons. This suggests that the phosphorylation state of MAP1b is important in its distribution along the processes of the neurons as well as its localization within the neuronal cell body. All effects attributed to p35/Cdk5 phosphorylation of RasGRF2, subsequent modulation of Rac and ERK1/2 activity, and MAP1b distribution are indicated by the solid, lighter-shade arrows.
Paper: p35/Cyclin-Dependent Kinase 5 Phosphorylation of Ras Guanine Nucleotide Releasing Factor 2 (RasGRF2) Mediates Rac-Dependent Extracellular Signal-Regulated Kinase 1/2 Activity, Altering RasGRF2 and Microtubule-Associated Protein 1b Distribution in Neurons. Sashi Kesavapany, et al. J Neurosci. 2004 May 5;24(18):4421-4431. PMC6729444, F7
Pathway figure: p35/Cdk5 involvement in RasGRF2 signaling
